NDUFA7 (Homo sapiens): relations recorded in Comparative Toxicogenomics Database

NDUFA7 is affected by 5-aza-2'-deoxycytidine [PMID 19194470]; Selenium [PMID 19244175]; Vitamin E [PMID 19244175]; benzo[a]pyrene [PMID 32717239]; bis(2-ethylhexyl) phthalate [PMID 28412506]; bisphenol A [PMID 25047013, 25181051, 29027980, 30903817, 32145629, 35598803 and 1 more]; cobalt dichloride [PMID 19320972]; cyclosporin A [PMID 25562108]; lipopolysaccharide [PMID 31059760]; methyl methanesulfonate [PMID 23649840, 26011545]; niclosamide [PMID 22576131]; ochratoxin A [PMID 17316727]; ozone [PMID 35430440]; paracetamol [PMID 25704631, 31059760, 33387578]; perfluorooctanoic acid [PMID 26879310]; tert-butyl hydroperoxide [PMID 15336504]; thapsigargin [PMID 22378314]; tunicamycin [PMID 22378314].